Meloxicam
Mus musculus, Comparative Toxicogenomics Database, MeSH D000077239

Interactions in context:
- Meloxicam inhibits the reaction [Aluminum results in increased expression of APP protein] (PMID 16928369)
- Meloxicam affects the reaction [Formaldehyde affects the expression of CASP3 protein] (PMID 29315975)
- Meloxicam inhibits the reaction [Doxorubicin results in increased activity of CASP3 protein] (PMID 24799355)
- [Rutin co-treated with Meloxicam] affects the reaction [Formaldehyde affects the expression of CASP3 protein] (PMID 29315975)
- Meloxicam inhibits the reaction [Doxorubicin results in decreased activity of CAT protein] (PMID 24799355)
- Meloxicam inhibits the reaction [Aluminum results in decreased expression of CHAT protein] (PMID 16928369)
- [Meloxicam results in decreased activity of PTGS2 protein] inhibits the reaction [trans-10,cis-12-conjugated linoleic acid results in increased expression of EREG mRNA] (PMID 22583689)
- Meloxicam affects the reaction [Formaldehyde affects the expression of IL1B protein] (PMID 29315975)
- [Rutin co-treated with Meloxicam] affects the reaction [Formaldehyde affects the expression of IL1B protein] (PMID 29315975)
- Meloxicam inhibits the reaction [Doxorubicin results in increased expression of IL6 protein] (PMID 24799355)
- Meloxicam inhibits the reaction [Aluminum results in increased expression of PTGS2 mRNA] (PMID 16928369)
- Meloxicam inhibits the reaction [Aluminum results in increased expression of PTGS2 protein] (PMID 16928369)
- [Meloxicam results in decreased activity of PTGS2 protein] inhibits the reaction [trans-10,cis-12-conjugated linoleic acid results in increased chemical synthesis of Dinoprost] (PMID 22583689)
- Meloxicam inhibits the reaction [Formaldehyde affects the activity of SORD protein] (PMID 29315975)
- [Rutin co-treated with Meloxicam] inhibits the reaction [Formaldehyde affects the activity of SORD protein] (PMID 29315975)
- Meloxicam inhibits the reaction [Doxorubicin results in increased expression of TNF protein] (PMID 24799355)

Effects on cell and tissue processes:
- Meloxicam inhibits the reaction [Formaldehyde results in increased behavioral response to formalin induced pain] (PMID 28422384)
- Meloxicam results in decreased cell population proliferation, in Lateral Ventricles (PMID 20136845)
- Meloxicam results in decreased cell population proliferation, in Hippocampus (PMID 20136845)
- Meloxicam inhibits the reaction [Doxorubicin results in increased cellular lipid catabolic process], in Kidney (PMID 24799355)
- Meloxicam inhibits the reaction [Doxorubicin results in decreased glutathione biosynthetic process], in Kidney (PMID 24799355)
- Meloxicam inhibits the reaction [Doxorubicin results in decreased glutathione peroxidase activity], in Kidney (PMID 24799355)
- Meloxicam affects the reaction [Formaldehyde affects inflammatory response], in Foot (PMID 29315975)
- [Meloxicam co-treated with Rutin] affects the reaction [Formaldehyde affects inflammatory response], in Foot (PMID 29315975)
- Meloxicam affects the reaction [Formaldehyde affects lipid catabolic process], in Foot (PMID 29315975)
- Meloxicam affects the reaction [Formaldehyde affects lipid catabolic process], in Liver (PMID 29315975)
- [Rutin co-treated with Meloxicam] affects the reaction [Formaldehyde affects lipid catabolic process], in Foot (PMID 29315975)
- [Rutin co-treated with Meloxicam] affects the reaction [Formaldehyde affects lipid catabolic process], in Liver (PMID 29315975)
- [Meloxicam results in decreased response to formaldehyde] which results in decreased lipid oxidation, in Foot (PMID 28422384)
- [Meloxicam results in decreased response to formaldehyde] which results in decreased lipid oxidation, in Liver (PMID 28422384)
- [[Meloxicam results in decreased response to formaldehyde] which results in decreased lipid oxidation] which results in decreased abundance of Malondialdehyde, in Foot (PMID 28422384)
- [[Meloxicam results in decreased response to formaldehyde] which results in decreased lipid oxidation] which results in decreased abundance of Malondialdehyde, in Liver (PMID 28422384)
- [Meloxicam results in decreased response to formaldehyde] which results in decreased positive regulation of apoptotic process, in Foot (PMID 28422384)
- Meloxicam inhibits the reaction [Formaldehyde results in increased positive regulation of cellular extravasation], in Foot (PMID 28422384)
- Meloxicam inhibits the reaction [Formaldehyde results in increased positive regulation of cellular extravasation], in Liver (PMID 28422384)
- [Meloxicam results in decreased activity of PTGS2 protein] inhibits the reaction [trans-10,cis-12-conjugated linoleic acid affects positive regulation of prostaglandin biosynthetic process], in 3T3-L1 Cells (PMID 22583689)
- [Meloxicam results in decreased response to formaldehyde] which results in increased positive regulation of superoxide dismutase activity, in Liver (PMID 28422384)
- Meloxicam results in decreased response to formaldehyde, in Foot (PMID 28422384)
- Meloxicam results in decreased response to formaldehyde, in Liver (PMID 28422384)
- [Meloxicam results in decreased response to formaldehyde] which results in decreased abundance of Dopamine, in Brain (PMID 28422384)
- [Meloxicam results in decreased response to formaldehyde] which results in decreased abundance of Norepinephrine, in Brain (PMID 28422384)
- [Meloxicam results in decreased response to formaldehyde] which results in decreased abundance of Serotonin, in Brain (PMID 28422384)
- [Meloxicam results in decreased response to formaldehyde] which results in decreased activity of SORD protein, in Liver, Subcellular Fractions (PMID 28422384)
- [Meloxicam results in decreased response to formaldehyde] which results in decreased expression of CASP3 protein, in Foot (PMID 28422384)
- [Meloxicam results in decreased response to formaldehyde] which results in decreased expression of IL1B protein, in Foot (PMID 28422384)
- Meloxicam inhibits the reaction [Freund's Adjuvant results in increased sensory perception of pain], in Foot (PMID 34896366)
- Meloxicam affects the reaction [Formaldehyde affects superoxide dismutase activity], in Foot (PMID 29315975)
- Meloxicam affects the reaction [Formaldehyde affects superoxide dismutase activity], in Liver (PMID 29315975)
- [Meloxicam co-treated with Rutin] affects the reaction [Formaldehyde affects superoxide dismutase activity], in Foot (PMID 29315975)
- [Meloxicam co-treated with Rutin] affects the reaction [Formaldehyde affects superoxide dismutase activity], in Liver (PMID 29315975)
- Meloxicam inhibits the reaction [Doxorubicin results in decreased superoxide dismutase activity], in Kidney (PMID 24799355)
